microRNA: hsa-miR-1909-3p
Species: Mus musculus
Database: miRTarBase
Content: experimentally tested microRNA to target interactions; genes are those of the organism named

Weak evidence from HITS-CLIP聽, PMID 24038734 (1):
- Tecpr2 (tectonin beta-propeller repeat containing 2)
